Ligand: cyclothialidine
Type: natural product

Targets:
1. DNA gyrase subunit B [gyrB] (inhibitor, competitive; pKi 8.2; escherichia coli; Cyclothialidine competitively inhibits the ATPase activity of DNA gyrase; PMID 7811004)
2. DNA gyrase subunit B [gyrB] (inhibition; escherichia coli; MIC >128 μg/ml; PMID 27620144)